Pathway: UMP biosynthesis via de novo pathway
Organism: Pichia kudriavzevii (Yeast) (Issatchenkia orientalis)

Class: Pyrimidine metabolism

Sub-pathway: UMP from orotate
Step 2 of 2: Orotidine 5'-phosphate decarboxylase, gene URA3, UniProt Q6IUR4, EC 4.1.1.23
  orotidine 5'-phosphate + H(+) = UMP + CO2 [RHEA:11596]
